Protein ubiquitination in Aedes aegypti (Yellowfever mosquito) (Culex aegypti)

Class: Protein modification

Member: F-box/SPRY domain-containing protein 1, gene Fsn, UniProt Q16XV7
  Location: Synapse
  Function: Required in the presynaptic motoneuron to down-regulate the levels of wnd and restrain synaptic terminal growth at the neuromuscular junction (NMJ).
  Evidence for the pathway: by similarity
Member: Kelch-like protein diablo, gene dbo, UniProt Q16RL8
  Function: Probable substrate-specific adapter of an E3 ubiquitin-protein ligase complex which mediates the ubiquitination and subsequent proteasomal degradation of target proteins. May have a role in synapse differentiation and growth (By similarity).
  Evidence for the pathway: by similarity
